Mutant DMPK 3′-UTR transcripts disrupt C2C12 myogenic differentiation by compromising MyoD
Mutant DMPK 3′-UTR transcripts disrupt C2C12 myogenic differentiation by compromising MyoD. Jeffrey D. Amack, et al. J Cell Biol. 2002 Nov 11;159(3):419-429. PMC2173077, F1a

The myogenic machinery downstream of myogenin is functional in cells expressing the mutant DMPK 3′-UTR. (A) The temporal progression of major events in the C2C12 differentiation pathway. Cells proliferating in growth media express MyoD and Myf5. When cultured in differentiation media lacking growth factors, cells initiate myogenin expression, exit the cell cycle, turn on muscle-specific structural genes, such as MHC, and fuse into myotubes. (B) Uninfected GFP+mut 3′-UTR pool (mut 3′-UTR) cells show a differentiation defect, and do not fuse into myotubes (stained red by immunofluorescent staining of MHC) as effectively as GFP+wt 3′-UTR pool (wt 3′-UTR) and control C2C12 cells. However, GFP+mut 3′-UTR pool cells infected with a retrovirus that produces myogenin are capable of forming thick myotubes similar to those formed in GFP+wt 3′-UTR pool and C2C12 cells. Infection with a control retrovirus that expresses LacZ has no effect on the differentiation phenotype. Nuclei are stained blue with DAPI. (C) Western blot analysis of cultures in growth media shows exogenous myogenin expression only in cells infected with the myogenin retrovirus (+myg). These blots were also probed for dynein, which serves as a loading control.
